Chemokine (C-X-C motif) receptor 7 promoting the growth and metastasis of hepatocellular carcinoma
Functions and mechanisms of chemokine receptor 7 in tumors of the digestive system. Qi Xin, et al. World J Clin Cases. 2020 Jun 26;8(12):2448-2463. PMC7322425, Figure 2

Mechanism of chemokine (C-X-C motif) receptor 7 promoting the growth and metastasis of hepatocellular carcinoma. Chemokine (C-X-C motif) receptor 7 (CXCR7) contributed to hepatocellular carcinoma growth, including extracellular regulated protein kinases 1/2, and invasiveness via the promotion of matrix metalloproteinase 2 expression; CXCR7- mitogen-activated protein kinases-hepatocyte nuclear factor 4α cascade is the general pathway in the differentiation of hepatocellular carcinomas. Activated transmembrane CXCR7 activates the Wnt signaling pathway through β-arrestin, causing osteopontin expression, which in turn stimulates the ability of tumor cells to metastasize. Several regulators, including tumor protein 53, interleukin-6 and interleukin-1β, are potential upstream regulators of CXCR7-induced signaling. CXCR7: Chemokine (C-X-C motif) receptor 7; ERK1/2: Extracellular regulated protein kinases 1/2; MMP-2: Matrix metalloproteinase 2; MAPK: Mitogen-activated protein kinases; HNF4α: Hepatocyte nuclear factor 4α; OPN: Osteopontin; TP53: Tumor protein 53; IL-6: Interleukin-6; IL-1β: Interleukin-1β.

Candidate Homo sapiens genes, from OCR of the figure and alias matching: LOXL1, CXCL12, TP53, IL6, IL18, MAPK14, MAPK3, MAPK8, MAPK11, MAPK13, MAPK12, MAPK1, MAPK9, MAPK10, MAK, WNT1, WNT5A, WNT6, WNT7A, WNT8A, WNT8B, WNT10B, WNT2B, WNT16, WNT2, WNT3, WNT7B, WNT11, WNT9A, WNT9B, WNT4, WNT10A, WNT5B, WNT3A, SPP1, MMP2, HNF4A
